Reaction: (2->6)-beta-D-fructanan 6-(beta-D-fructosyl)-D-fructohydrolase
KEGG reaction R10784
Also called: levan levanbiohydrolase

Equation:
Levan + H2O <=> Levan + Levanbiose

Compounds:
* H2O (C00001, H2O)
* Levanbiose (C01725, C12H22O11)
* Levan (C06215, C12H22O11(C6H10O5)n)

Substrate-product pairs:
* Levanbiose / Levan (RC03278)

Pathways:
* Starch and sucrose metabolism (map00500)

Enzymes:
* 2,6-beta-fructan 6-levanbiohydrolase (EC 3.2.1.64)

Orthologs:
* levanbiose-producing levanase (lf2, K18775)
